Outer membrane usher protein HtrE (htrE, b0139, UniProt P33129)

Organism: Escherichia coli K-12 MG1655
General function: transmembrane transport
Specific function: Part of the yadCKLM-htrE-yadVN fimbrial operon. Could contribute to adhesion to various surfaces in specific environmental niches. Probably involved in the export and assembly of fimbrial subunits across the outer membrane.

Gene Ontology:
Function: cell outer membrane; fimbrial usher porin activity; integral component of membrane; pilus assembly; transmembrane transport